SNUPN (snurportin 1)
Signalling relations curated in SPIKE. Organism: Homo sapiens.

Interacts with: RPL17 (Y2H) [PMID 17145710]; KIAA1107 (Y2H) [PMID 17145710]; KLHL8 (IP) [PMID 16713569]; PAFAH1B2 (IP) [PMID 16169070]; TNNT3 (IP) [PMID 16169070]; ENO2 (IP) [PMID 16169070]; PEX5 (IP) [PMID 16169070]